Data on one enzyme class from the literature (BRENDA) (part 30 of 32)

Enzyme: EC 1.4.3.4: monoamine oxidase.
Names used:
- MAO-A; further papers [Real 2007, Lee 2008b, Osman 2008, Van der Walt 2009, MacKenzie 2008b, Vilches-Herrera 2009, Zhao 2009, Perez-Neri 2009, Adjou 2008, van der Vegt 2009, Real 2009, Saba 2009, Saidemberg 2009, Shen 2010, Jia 2010, Alcaro 2010, Goekhan-Kelekci 2009, Strydom 2010, Shi 2010, Chimenti 2010a, Prins 2010, Maccioni 2010, Goren 2010, Chimenti 2009a, Chimenti 2009b]
- MAO-A; further papers [Pisani 2009, Dreiseitel 2009, Sun 2013, Koc 2014, Tzvetkov 2017, Qazi 2021, Ahmad 2018, Qhobosheane 2019, Chirkova 2018, Herraiz 2018, Ramsay 2018]
- MAO-A (isoform); Rattus norvegicus [Pisani 2013]
- MAO-B; Homo sapiens, Rattus norvegicus, Bos taurus, Macaca fuscata, Papio hamadryas, Macaca mulatta, Macaca radiata, Saimiri sciureus, Pan troglodytes, Callithrix jacchus, Pongo pygmaeus, Saguinus oedipus, Cebus albifrons, Macaca nemestrina, Gorilla gorilla, Mandrillus sphinx, Macaca cyclopis, Macaca sinica, Macaca assamensis, Macaca arctoides, Macaca thibetana, Hylobates lar, Miopithecus talapoin, Trachypithecus francoisi, Colobus guereza, Macaca sylvanus, Macaca silenus, Macaca brunnescens, Macaca hecki, Macaca nigra, Macaca ochreata, Macaca tonkeana, Macaca maura, Papio sp., Mus musculus, Mesocricetus auratus, Papio anubis [Herraiz 2005, Ucar 2002, Ramonet 2003, Lee 2002, Markoglou 2004, Egashira 2003, Guimaraes 2003, Binda 2003, Ucar 2005, Ochiai 2006, Rimoldi 2005, Toprakci 2005, Chimenti 2006b, Chimenti 2005, Catto 2006, Lewitzka 2008, Berggren 2007, Palaska 2008, Harkcom 2007, Bour 2007, Guillem 2008, van den Berg 2007, Gökhan-Kelekci 2007, Ogunrombi 2008, Bissel 2008]
- MAO-B; further papers [Malmberg 2008, Aguiar 2008, Chen 2007, Dunkel 2008, Nilsson 2008, Chimenti 2008, Izumi 2007, Ballesteros 2008, Hong 2008, Herraiz 2007, Olsen 2008, Carotti 2007, Chimenti 2007, La Regina 2007, Akyuez 2007, Sunal 2007, Finberg 2007, Speiser 2008, ORourke 2008, Ogunrombi 2007, Gabilondo 2008, Cicin-Sain 2007, He 2008, Mallajosyula 2008, Lee 2008b]
- MAO-B; further papers [Osman 2008, Van der Walt 2009, MacKenzie 2008b, Vilches-Herrera 2009, Prins 2009, van Diermen 2009, Milczek 2008, Perez-Neri 2009, Adjou 2008, Petzer 2009, Saba 2009, Saidemberg 2009, Ravikumar 2010, Jia 2010, Alcaro 2010, Geldenhuys 2010, Manley-King 2009, Goekhan-Kelekci 2009, Strydom 2010, Luehr 2010, Shi 2010, Chimenti 2010a, Prins 2010, Maccioni 2010, Hu 2010]
- MAO-B; further papers [Goren 2010, Chimenti 2009a, Chimenti 2009b, Pisani 2009, Dreiseitel 2009, Ramsay 2011, McDonald 2010, Mathew 2015, Sun 2013, Koc 2014, Tzvetkov 2017, Qazi 2021, Ahmad 2018, Qhobosheane 2019, Chirkova 2018, Herraiz 2018, Reis 2018, Yang 2017, Ramsay 2018]
- MAO-B (isoform); Rattus norvegicus [Pisani 2013, Sampaio 2016]
- MAO-N; Aspergillus niger [Bailey 2007, Herter 2018, Li 2017]
- MAO-N-D5; Aspergillus niger [Rios-Solis 2015]
- MAOA; Rattus norvegicus, Homo sapiens [Ma 2002, Ma 2004a, Ma 2004b, Tao 2005, Li 2008b, Prichard 2008, Philibert 2008, Lin 2008, Wu 2007, Huang 2008, Alia-Klein 2008a, Frazzetto 2007, Halberstadt 2008, Buckholtz 2008, Upadhyay 2008c, Upadhyay 2009, Yoo 2009]
- MAOA (isoform); Homo sapiens [Chaudhuri 2013]
- MAOB; Homo sapiens, Rattus norvegicus [Tao 2005, Li 2008a, Gao 2008, Tadic 2007, Upadhyay 2008c, Upadhyay 2009]
- MAOB (isoform); Homo sapiens [Chaudhuri 2013]
- monoamine oxidase; Homo sapiens, Mus musculus, Rattus norvegicus, Lontra canadensis [Bortolato 2008, Kumar 2008, Ke 2008, Basu 2007, Akkermann 2008, Carpene 2008]

References:
[Ma 2002] Ma, J.; Ito, A. Tyrosine residues near the FAD binding site are critical for FAD binding and for the maintenance of the stable and active conformation of rat monoamine oxidase A (2002), J. Biochem., 131, 107-111.
[Ma 2004a] Ma, J.; Kubota, F.; Yoshimura, M.; Yamashita, E.; Nakagawa, A.; Ito, A.; Tsukihara, T. Crystallization and preliminary crystallographic analysis of rat monoamine oxidase A complexed with clorgyline (2004), Acta Crystallogr. Sect. D, 60, 317-319.
[Herraiz 2005] Herraiz, T.; Chaparro, C. Human monoamine oxidase is inhibited by tobacco smoke: beta-carboline alkaloids act as potent and reversible inhibitors (2005), Biochem. Biophys. Res. Commun., 326, 378-386.
[Ucar 2002] Ucar, G. Substrate specificities of monoamine oxidase isoforms (2002), FABAD J. Pharm. Sci., 27, 149-156.
[Ramonet 2003] Ramonet, D.; Rodriguez, M.; Saura, J.; Lizcano, J.M.; Romera, M.; Unzeta, M.; Finch, C.; Billett, E.; Mahy, N. Localization of monoamine oxidase A and B and semicarbazide-sensitive amine oxidase in human peripheral tissues (2003), Inflammopharmacology, 11, 111-117.
[Lee 2002] Lee, Y.; Ling, K.Q.; Lu, X.; Silverman, R.B.; Shepard, E.M.; Dooley, D.M.; Sayre, L.M. 3-Pyrrolines are mechanism-based inactivators of the quinone-dependent amine oxidases but only substrates of the flavin-dependent amine oxidases (2002), J. Am. Chem. Soc., 124, 12135-12143.
[Markoglou 2004] Markoglou, N.; Hsuesh, R.; Wainer, I.W. Immobilized enzyme reactors based upon the flavoenzymes monoamine oxidase A and B (2004), J. Chromatogr. B, 804, 295-302.
[Ma 2004b] Ma, J.; Yoshimura, M.; Yamashita, E.; Nakagawa, A.; Ito, A.; Tsukihara, T. Structure of rat monoamine oxidase A and its specific recognitions for substrates and inhibitors (2004), J. Mol. Biol., 338, 103-114.
[Egashira 2003] Egashira, T.; Takayama, F.; Sakai, K. Inhibition by Zn2+ of A-form monoamine oxidase in monkey brain mitochondria (2003), J. Pharm. Sci., 91, 239-245.
[Guimaraes 2003] Guimaraes, J.T.; Vindis, C.; Soares-da-Silva, P.; Parini, A. Differential substrate specificity of monoamine oxidase in the rat heart and renal cortex (2003), Life Sci., 73, 955-967.
[Binda 2003] Binda, C.; Li, M.; Hubalek, F.; Restelli, N.; Edmondson, D.E.; Mattevi, A. Insights into the mode of inhibition of human mitochondrial monoamine oxidase B from high-resolution crystal structures (2003), Proc. Natl. Acad. Sci. USA, 100, 9750-9755.
[Ucar 2005] Ucar, G.; Tas, C.; Tuemer, A. Monoamine oxidase inhibitory activities of the scorpion Mesobuthus gibbosus (Buthidae) venom peptides (2005), Toxicon, 45, 43-52.
[Ochiai 2006] Ochiai, Y.; Itoh, K.; Sakurai, E.; Adachi, M.; Tanaka, Y. Substrate selectivity of monoamine oxidase A, monoamine oxidase B, diamine oxidase, and semicarbazide-sensitive amine oxidase in COS-1 expression systems (2006), Biol. Pharm. Bull., 29, 2362-2366.
[Tao 2005] Tao, G.; Irie, Y.; Li, D.J.; Keung, W.M. Eugenol and its structural analogs inhibit monoamine oxidase A and exhibit antidepressant-like activity (2005), Bioorg. Med. Chem., 13, 4777-4788.
[Rimoldi 2005] Rimoldi, J.M.; Puppali, S.G.; Isin, E.; Bissel, P.; Khalil, A.; Castagnoli, N. A novel and selective monoamine oxidase B substrate (2005), Bioorg. Med. Chem., 13, 5808-5813.
[Toprakci 2005] Toprakci, M.; Yelekci, K. Docking studies on monoamine oxidase-B inhibitors: estimation of inhibition constants (K(i)) of a series of experimentally tested compounds (2005), Bioorg. Med. Chem. Lett., 15, 4438-4446.
[Chimenti 2006b] Chimenti, F.; Bolasco, A.; Manna, F.; Secci, D.; Chimenti, P.; Granese, A.; Befani, O.; Turini, P.; Cirilli, R.; La Torre, F.; Alcaro, S.; Ortuso, F.; Langer, T. Synthesis, biological evaluation and 3D-QSAR of 1,3,5-trisubstituted-4,5-dihydro-(1H)-pyrazole derivatives as potent and highly selective monoamine oxidase A inhibitors (2006), Curr. Med. Chem., 13, 1411-1428.
[Chimenti 2005] Chimenti, F.; Maccioni, E.; Secci, D.; Bolasco, A.; Chimenti, P.; Granese, A.; Befani, O.; Turini, P.; Alcaro, S.; Ortuso, F.; Cirilli, R.; La Torre, F.; Cardia, M.C.; Distinto, S. Synthesis, molecular modeling studies, and selective inhibitory activity against monoamine oxidase of 1-thiocarbamoyl-3,5-diaryl-4,5-dihydro-(1H)-pyrazole derivatives (2005), J. Med. Chem., 48, 7113-7122.
[Catto 2006] Catto, M.; Nicolotti, O.; Leonetti, F.; Carotti, A.; Favia, A.D.; Soto-Otero, R.; Mendez-Alvarez, E.; Carotti, A. Structural insights into monoamine oxidase inhibitory potency and selectivity of 7-substituted coumarins from ligand- and target-based approaches (2006), J. Med. Chem., 49, 4912-4925.
[Lewitzka 2008] Lewitzka, U.; Mueller-Oerlinghausen, B.; Felber, W.; Brunner, J.; Hawellek, B.; Rujescu, D.; Ising, M.; Lauterbach, E.; Broocks, A.; Bondy, B.; Rao, M.L.; Frahnert, C.; Heuser, I.; Hohagen, F.; Maier, W.; Bronisch, T. Is MAO-B activity in platelets associated with the occurrence of suicidality and behavioural personality traits in depressed patients? (2008), Acta Psychiatr. Scand., 117, 41-49.
[Bortolato 2008] Bortolato, M.; Chen, K.; Shih, J.C. Monoamine oxidase inactivation: From pathophysiology to therapeutics (2008), Adv. Drug Deliv. Rev., 60, 1527-1533.
[Berggren 2007] Berggren, U.; Eriksson, M.; Fahlke, C.; Blennow, K.; Balldin, J. Different effects of smoking or use of smokeless tobacco on platelet MAO-B activity in type 1 alcohol-dependent subjects (2007), Alcohol Alcohol., 42, 267-271.
[Li 2008a] Li, J.; Wang, Y.; Hu, S.; Zhou, R.; Yu, X.; Wang, B.; Guan, L.; Yang, L.; Zhang, F.; Faraone, S.V. The monoamine oxidase B gene exhibits significant association to ADHD (2008), Am. J. Med. Genet. B Neuropsychiatr. Genet., 147, 370-374.
[Li 2008b] Li, D.; He, L. Meta-study on association between the monoamine oxidase A gene (MAOA) and schizophrenia (2008), Am. J. Med. Genet. B Neuropsychiatr. Genet., 147B, 174-178.
[Prichard 2008] Prichard, Z.; Mackinnon, A.; Jorm, A.F.; Easteal, S. No evidence for interaction between MAOA and childhood adversity for antisocial behavior (2008), Am. J. Med. Genet. B Neuropsychiatr. Genet., 147B, 228-232.
[Philibert 2008] Philibert, R.A.; Gunter, T.D.; Beach, S.R.; Brody, G.H.; Madan, A. MAOA methylation is associated with nicotine and alcohol dependence in women (2008), Am. J. Med. Genet. B Neuropsychiatr. Genet., 147B, 565-570.
[Gao 2008] Gao, X.; Scott, W.K.; Wang, G.; Mayhew, G.; Li, Y.J.; Vance, J.M.; Martin, E.R. Gene-gene interaction between FGF20 and MAOB in Parkinson disease (2008), Ann. Hum. Genet., 72, 157-162.
[Palaska 2008] Palaska, E.; Aydin, F.; Ucar, G.; Erol, D. Synthesis and monoamine oxidase inhibitory activities of 1-thiocarbamoyl-3,5-diphenyl-4,5-dihydro-1H-pyrazole derivatives (2008), Arch. Pharm., 341, 209-215.
[Lin 2008] Lin, Y.M.; Davamani, F.; Yang, W.C.; Lai, T.J.; Sun, H.S. Association analysis of monoamine oxidase A gene and bipolar affective disorder in Han Chinese (2008), Behav. Brain Funct., 4, 21.
[Harkcom 2007] Harkcom, W.T.; Bevan, D.R. Molecular docking of inhibitors into monoamine oxidase B (2007), Biochem. Biophys. Res. Commun., 360, 401-406.
[Bour 2007] Bour, S.; Daviaud, D.; Gres, S.; Lefort, C.; Prevot, D.; Zorzano, A.; Wabitsch, M.; Saulnier-Blache, J.S.; Valet, P.; Carpene, C. Adipogenesis-related increase of semicarbazide-sensitive amine oxidase and monoamine oxidase in human adipocytes (2007), Biochimie, 89, 916-925.
[Kumar 2008] Kumar, P.; Taha, A.; Sharma, D.; Kale, R.K.; Baquer, N.Z. Effect of dehydroepiandrosterone (DHEA) on monoamine oxidase activity, lipid peroxidation and lipofuscin accumulation in aging rat brain regions (2008), Biogerontology, 9, 235-246.
[Guillem 2008] Guillem, K.; Vouillac, C.; Koob, G.F.; Cador, M.; Stinus, L. Monoamine oxidase inhibition dramatically prolongs the duration of nicotine withdrawal-induced place aversion (2008), Biol. Psychiatry, 63, 158-163.
[van den Berg 2007] van den Berg, D.; Zoellner, K.R.; Ogunrombi, M.O.; Malan, S.F.; TerreBlanche, G.; Castagnoli, N.; Bergh, J.J.; Petzer, J.P. Inhibition of monoamine oxidase B by selected benzimidazole and caffeine analogues (2007), Bioorg. Med. Chem., 15, 3692-3702.
[Gökhan-Kelekci 2007] Gökhan-Kelekci, N.; Yabanoglu, S.; Küepeli, E.; Salgin, U.; Özgen, O.; Ucar, G.; Ye?ilada, E.; Kendi, E.; Yesilada, A.; Bilgin, A.A. A new therapeutic approach in Alzheimer disease: some novel pyrazole derivatives as dual MAO-B inhibitors and antiinflammatory analgesics (2007), Bioorg. Med. Chem., 15, 5775-5786.
[Ogunrombi 2008] Ogunrombi, M.O.; Malan, S.F.; Terreblanche, G.; Castagnoli, N.; Bergh, J.J.; Petzer, J.P. Structure-activity relationships in the inhibition of monoamine oxidase B by 1-methyl-3-phenylpyrroles (2008), Bioorg. Med. Chem., 16, 2463-2472.
[Bissel 2008] Bissel, P.; Khalil, A.; Rimoldi, J.M.; Igarashi, K.; Edmondson, D.; Miller, A.; Castagnoli, N. Stereochemical studies on the novel monoamine oxidase B substrates (1R,6S)- and (1S,6R)-3-methyl-6-phenyl-3-aza-bicyclo[4.1.0]heptane (2008), Bioorg. Med. Chem., 16, 3557-3564.
[Ke 2008] Ke, S.; Li, Z.; Qian, X. 1,3,4-Oxadiazole-3(2H)-carboxamide derivatives as potential novel class of monoamine oxidase (MAO) inhibitors: synthesis, evaluation, and role of urea moiety (2008), Bioorg. Med. Chem., 16, 7565-7572.
[Malmberg 2008] Malmberg, K.; Wargelius, H.L.; Lichtenstein, P.; Oreland, L.; Larsson, J.O. ADHD and disruptive behavior scores - associations with MAO-A and 5-HTT genes and with platelet MAO-B activity in adolescents (2008), BMC Psychiatry, 8, 28.
[Wu 2007] Wu, Y.H.; Fischer, D.F.; Swaab, D.F. A promoter polymorphism in the monoamine oxidase A gene is associated with the pineal MAOA activity in Alzheimers disease patients (2007), Brain Res., 1167, 13-19.
[Aguiar 2008] Aguiar, L.M.; Macedo, D.S.; Vasconcelos, S.M.; Oliveira, A.A.; de Sousa, F.C.; Viana, G.S. CSC, an adenosine A(2A) receptor antagonist and MAO B inhibitor, reverses behavior, monoamine neurotransmission, and amino acid alterations in the 6-OHDA-lesioned rats (2008), Brain Res., 1191, 192-199.
[Bailey 2007] Bailey, K.R.; Ellis, A.J.; Reiss, R.; Snape, T.J.; Turner, N.J. A template-based mnemonic for monoamine oxidase (MAO-N) catalyzed reactions and its application to the chemo-enzymatic deracemisation of the alkaloid (+/-)-crispine A (2007), Chem. Commun. (Camb. ), 2007, 3640-3642.
[Chen 2007] Chen, J.J.; Swope, D.M.; Dashtipour, K. Comprehensive review of rasagiline, a second-generation monoamine oxidase inhibitor, for the treatment of Parkinsons disease (2007), Clin. Ther., 29, 1825-1849.
[Dunkel 2008] Dunkel, P.; Gelain, A.; Barlocco, D.; Haider, N.; Gyires, K.; Sperlagh, B.; Magyar, K.; Maccioni, E.; Fadda, A.; Matyus, P. Semicarbazide-sensitive amine oxidase/vascular adhesion protein 1: recent developments concerning substrates and inhibitors of a promising therapeutic target (2008), Curr. Med. Chem., 15, 1827-1839.
[Nilsson 2008] Nilsson, K.W.; Wargelius, H.L.; Sjoeberg, R.L.; Leppert, J.; Oreland, L. The MAO-A gene, platelet MAO-B activity and psychosocial environment in adolescent female alcohol-related problem behaviour (2008), Drug Alcohol Depend., 93, 51-62.
[Huang 2008] Huang, S.Y.; Lin, M.T.; Shy, M.J.; Lin, W.W.; Lin, F.Y.; Lu, R.B. Neither single-marker nor haplotype analyses support an association between monoamine oxidase A gene and bipolar disorder (2008), Eur. Arch. Psychiatry Clin. Neurosci., 258, 350-356.
[Chimenti 2008] Chimenti, F.; Fioravanti, R.; Bolasco, A.; Manna, F.; Chimenti, P.; Secci, D.; Rossi, F.; Turini, P.; Ortuso, F.; Alcaro, S.; Cardia, M.C. Synthesis, molecular modeling studies and selective inhibitory activity against MAO of N1-propanoyl-3,5-diphenyl-4,5-dihydro-(1H)-pyrazole derivatives (2008), Eur. J. Med. Chem., 43, 2262-2267.
[Izumi 2007] Izumi, T.; Iwamoto, N.; Kitaichi, Y.; Kato, A.; Inoue, T.; Koyama, T. Effects of co-administration of antidepressants and monoamine oxidase inhibitors on 5-HT-related behavior in rats (2007), Eur. J. Pharmacol., 565, 105-112.
[Ballesteros 2008] Ballesteros, J.; Maeztu, A.I.; Callado, L.F.; Meana, J.J.; Gutierrez, M. Specific binding of [3H]Ro 19-6327 (lazabemide) to monoamine oxidase B is increased in frontal cortex of suicide victims after controlling for age at death (2008), Eur. Neuropsychopharmacol., 18, 55-61.
[Hong 2008] Hong, K.W.; Hayasaka, I.; Murayama, Y.; Ito, S.; Inoue-Murayama, M. Comparative analysis of monoamine oxidase intronic polymorphisms in primates (2008), Gene, 418, 9-14.
[Basu 2007] Basu, N.; Scheuhammer, A.M.; Evans, R.D.; OBrien, M.; Chan, H.M. Cholinesterase and monoamine oxidase activity in relation to mercury levels in the cerebral cortex of wild river otters (2007), Hum. Exp. Toxicol., 26, 213-220.
[Akkermann 2008] Akkermann, K.; Paaver, M.; Nordquist, N.; Oreland, L.; Harro, J. Association of 5-HTT gene polymorphism, platelet MAO activity, and drive for thinness in a population-based sample of adolescent girls (2008), Int. J. Eat. Disord., 41, 399-404.
[Herraiz 2007] Herraiz, T. Identification and occurrence of beta-carboline alkaloids in raisins and inhibition of monoamine oxidase (MAO) (2007), J. Agric. Food Chem., 55, 8534-8540.
[Olsen 2008] Olsen, H.T.; Stafford, G.I.; van Staden, J.; Christensen, S.B.; Jaeger, A.K. Isolation of the MAO-inhibitor naringenin from Mentha aquatica L (2008), J. Ethnopharmacol., 117, 500-502.
[Carotti 2007] Carotti, A.; Catto, M.; Leonetti, F.; Campagna, F.; Soto-Otero, R.; Mendez-Alvarez, E.; Thull, U.; Testa, B.; Altomare, C. Synthesis and monoamine oxidase inhibitory activity of new pyridazine-, pyrimidine- and 1,2,4-triazine-containing tricyclic derivatives (2007), J. Med. Chem., 50, 5364-5371.
[Chimenti 2007] Chimenti, F.; Maccioni, E.; Secci, D.; Bolasco, A.; Chimenti, P.; Granese, A.; Befani, O.; Turini, P.; Alcaro, S.; Ortuso, F.; Cardia, M.C.; Distinto, S. Selective inhibitory activity against MAO and molecular modeling studies of 2-thiazolylhydrazone derivatives (2007), J. Med. Chem., 50, 707-712.
[La Regina 2007] La Regina, G.; Silvestri, R.; Artico, M.; Lavecchia, A.; Novellino, E.; Befani, O.; Turini, P.; Agostinelli, E. New pyrrole inhibitors of monoamine oxidase: synthesis, biological evaluation, and structural determinants of MAO-A and MAO-B selectivity (2007), J. Med. Chem., 50, 922-931.
[Akyuez 2007] Akyuez, M.A.; Erdem, S.S.; Edmondson, D.E. The aromatic cage in the active site of monoamine oxidase B: effect on the structural and electronic properties of bound benzylamine and p-nitrobenzylamine (2007), J. Neural Transm., 114, 693-698.
[Sunal 2007] Sunal, S.G.; Yabanoglu, S.; Yesilada, A.; Ucar, G. Monoamine oxidase inhibitory activities of novel 3,4-dihydroquinolin-(1H)-2-one derivatives (2007), J. Neural Transm., 114, 717-719.
[Finberg 2007] Finberg, J.P.; Sader-Mazbar, O. Modification of L-DOPA pharmacological activity by MAO inhibitors (2007), J. Neural Transm., 114, 801-805.
[Speiser 2008] Speiser, Z.; Fine, T.; Litinetsky, L.; Eliash, S.; Blaugrund, E.; Cohen, S. Differential behavioral syndrome evoked in the rats after multiple doses of SSRI fluoxetine with selective MAO inhibitors rasagiline or selegiline (2008), J. Neural Transm., 115, 107-116.
[Alia-Klein 2008a] Alia-Klein, N.; Goldstein, R.Z.; Kriplani, A.; Logan, J.; Tomasi, D.; Williams, B.; Telang, F.; Shumay, E.; Biegon, A.; Craig, I.W.; Henn, F.; Wang, G.J.; Volkow, N.D.; Fowler, J.S. Brain monoamine oxidase A activity predicts trait aggression (2008), J. Neurosci., 28, 5099-5104.
[ORourke 2008] ORourke, A.M.; Wang, E.Y.; Miller, A.; Podar, E.M.; Scheyhing, K.; Huang, L.; Kessler, C.; Gao, H.; Ton-Nu, H.T.; Macdonald, M.T.; Jones, D.S.; Linnik, M.D. Anti-inflammatory effects of LJP 1586 [Z-3-fluoro-2-(4-methoxybenzyl)allylamine hydrochloride], an amine-based inhibitor of semicarbazide-sensitive amine oxidase activity (2008), J. Pharmacol. Exp. Ther., 324, 867-875.
[Ogunrombi 2007] Ogunrombi, M.O.; Malan, S.F.; TerreBlanche, G.; Castagnoli, K.; Castagnoli, N.; Bergh, J.J.; Petzer, J.P. Neurotoxicity studies with the monoamine oxidase B substrate 1-methyl-3-phenyl-3-pyrroline (2007), Life Sci., 81, 458-467.
[Gabilondo 2008] Gabilondo, A.M.; Hostalot, C.; Garibi, J.M.; Meana, J.J.; Callado, L.F. Monoamine oxidase B activity is increased in human gliomas (2008), Neurochem. Int., 52, 230-234.
[Cicin-Sain 2007] Cicin-Sain, L.; Matosic, A.; Mokrovic, G.; Balija, M.; Marusic, S.; Jernej, B. Platelet monoamine oxidase kinetics, alcoholism subtypes and cigarette smoking (2007), Neuropsychobiology, 56, 138-145.
[He 2008] He, X.J.; Uetsuka, K.; Nakayama, H. Neural progenitor cells are protected against MPTP by MAO-B inhibitors (2008), Neurotoxicology, 29, 1141-1146.
[Carpene 2008] Carpene, C.; Abello, V.; Iffiu-Soltesz, Z.; Mercier, N.; Feve, B.; Valet, P. Limitation of adipose tissue enlargement in rats chronically treated with semicarbazide-sensitive amine oxidase and monoamine oxidase inhibitors (2008), Pharmacol. Res., 57, 426-434.
[Frazzetto 2007] Frazzetto, G.; Di Lorenzo, G.; Carola, V.; Proietti, L.; Sokolowska, E.; Siracusano, A.; Gross, C.; Troisi, A. Early trauma and increased risk for physical aggression during adulthood: the moderating role of MAOA genotype (2007), PLoS ONE, 2, e486.
[Mallajosyula 2008] Mallajosyula, J.K.; Kaur, D.; Chinta, S.J.; Rajagopalan, S.; Rane, A.; Nicholls, D.G.; Di Monte, D.A.; Macarthur, H.; Andersen, J.K. MAO-B elevation in mouse brain astrocytes results in Parkinsons pathology (2008), PLoS ONE, 3, e1616.
[Tadic 2007] Tadic, A.; Rujescu, D.; Mueller, M.J.; Kohnen, R.; Stassen, H.H.; Dahmen, N.; Szegedi, A. A monoamine oxidase B gene variant and short-term antidepressant treatment response (2007), Prog. Neuropsychopharmacol. Biol. Psychiatry, 31, 1370-1377.
[Halberstadt 2008] Halberstadt, A.L.; Buell, M.R.; Masten, V.L.; Risbrough, V.B.; Geyer, M.A. Modification of the effects of 5-methoxy-N,N-dimethyltryptamine on exploratory behavior in rats by monoamine oxidase inhibitors (2008), Psychopharmacology, 201, 55-66.
[Real 2007] Real, C.; Popa, D.; Seif, I.; Callebert, J.; Launay, J.M.; Adrien, J.; Escourrou, P. Sleep apneas are increased in mice lacking monoamine oxidase A (2007), Sleep, 30, 1295-1302.
[Buckholtz 2008] Buckholtz, J.W.; Meyer-Lindenberg, A. MAOA and the neurogenetic architecture of human aggression (2008), Trends Neurosci., 31, 120-129.
[Lee 2008b] Lee, S.A.; Hwang, J.S.; Han, X.H.; Lee, C.; Lee, M.H.; Choe, S.G.; Hong, S.S.; Lee, D.; Lee, M.K.; Hwang, B.Y. Methylpiperate derivatives from Piper longum and their inhibition of monoamine oxidase (2008), Arch. Pharm. Res., 31, 679-683.
[Osman 2008] Osman, M.Y.; Osman, H.M. Inhibitory effect of acetylcholine on monoamine oxidase A and B activity in different parts of rat brain (2008), Arzneimittelforschung, 58, 493-496.
[Upadhyay 2008c] Upadhyay, A.K.; Borbat, P.P.; Wang, J.; Freed, J.H.; Edmondson, D.E. Determination of the oligomeric states of human and rat monoamine oxidases in the outer mitochondrial membrane and octyl beta-D-glucopyranoside micelles using pulsed dipolar electron spin resonance spectroscopy (2008), Biochemistry, 47, 1554-1566.
[Upadhyay 2009] Upadhyay, A.K.; Edmondson, D.E. Development of spin-labeled pargyline analogues as specific inhibitors of human monoamine oxidases A and B (2009), Biochemistry, 48, 3928-3935.
[Van der Walt 2009] Van der Walt, E.M.; Milczek, E.M.; Malan, S.F.; Edmondson, D.E.; Castagnoli, N.; Bergh, J.J.; Petzer, J.P. Inhibition of monoamine oxidase by (E)-styrylisatin analogues (2009), Bioorg. Med. Chem. Lett., 19, 2509-2513.
[MacKenzie 2008b] MacKenzie, E.M.; Fassihi, A.; Davood, A.; Chen, Q.H.; Rauw, G.; Rauw, G.; Knaus, E.E.; Baker, G.B. N-Propynyl analogs of beta-phenylethylidenehydrazines: synthesis and evaluation of effects on glycine, GABA, and monoamine oxidase (2008), Bioorg. Med. Chem., 16, 8254-8263.
[Vilches-Herrera 2009] Vilches-Herrera, M.; Miranda-Sepulveda, J.; Rebolledo-Fuentes, M.; Fierro, A.; Luehr, S.; Iturriaga-Vasquez, P.; Cassels, B.K.; Reyes-Parada, M. Naphthylisopropylamine and N-benzylamphetamine derivatives as monoamine oxidase inhibitors (2009), Bioorg. Med. Chem., 17, 2452-2460.
[Prins 2009] Prins, L.H.; Petzer, J.P.; Malan, S.F. Synthesis and in vitro evaluation of pteridine analogues as monoamine oxidase B and nitric oxide synthase inhibitors (2009), Bioorg. Med. Chem., 17, 7523-7530.
[Zhao 2009] Zhao, H.; Flamand, V.; Peehl, D.M. Anti-oncogenic and pro-differentiation effects of clorgyline, a monoamine oxidase A inhibitor, on high grade prostate cancer cells (2009), BMC Med. Genomics, 2, 55.
[van Diermen 2009] van Diermen, D.; Marston, A.; Bravo, J.; Reist, M.; Carrupt, P.A.; Hostettmann, K. Monoamine oxidase inhibition by Rhodiola rosea L. roots (2009), J. Ethnopharmacol., 122, 397-401.
[Milczek 2008] Milczek, E.M.; Bonivento, D.; Binda, C.; Mattevi, A.; McDonald, I.A.; Edmondson, D.E. Structural and mechanistic studies of mofegiline inhibition of recombinant human monoamine oxidase B (2008), J. Med. Chem., 51, 8019-8026.
[Perez-Neri 2009] Perez-Neri, I.; Montes, S.; Rios, C. Inhibitory effect of dehydroepiandrosterone on brain monoamine oxidase activity: in vivo and in vitro studies (2009), Life Sci., 85, 652-656.
[Adjou 2008] Adjou, K.T.; Dilda, P.; Aumond, P.; Gueddari, S.; Deslys, J.P.; Dormont, D.; Seman, M. Increase of monoamine oxidase-B activity in the brain of scrapie-infected hamsters (2008), Neurochem. Int., 52, 1416-1421.
[Yoo 2009] Yoo, H.J.; Lee, S.K.; Park, M.; Cho, I.H.; Hyun, S.H.; Lee, J.C.; Yang, S.Y.; Kim, S.A. Family- and population-based association studies of monoamine oxidase A and autism spectrum disorders in Korean (2009), Neurosci. Res., 63, 172-176.
[Petzer 2009] Petzer, J.P.; Castagnoli, N.; Schwarzschild, M.A.; Chen, J.F.; Van der Schyf, C.J. Dual-target-directed drugs that block monoamine oxidase B and adenosine A(2A) receptors for Parkinsons disease (2009), Neurotherapeutics, 6, 141-151.
[van der Vegt 2009] van der Vegt, E.J.; Oostra, B.A.; Arias-Vasquez, A.; van der Ende, J.; Verhulst, F.C.; Tiemeier, H. High activity of monoamine oxidase A is associated with externalizing behaviour in maltreated and nonmaltreated adoptees (2009), Psychiatr. Genet., 19, 209-211.
[Real 2009] Real, C.; Seif, I.; Adrien, J.; Escourrou, P. Ondansetron and fluoxetine reduce sleep apnea in mice lacking monoamine oxidase A (2009), Respir. Physiol. Neurobiol., 168, 230-238.
[Saba 2009] Saba, W.; Valette, H.; Peyronneau, M.A.; Bramoulle, Y.; Coulon, C.; Curet, O.; George, P.; Dolle, F.; Bottlaender, M. [(11)C]SL25.1188, a new reversible radioligand to study the monoamine oxidase type B with PET: preclinical characterisation in nonhuman primate (2009), Synapse, 64, 61-69.
[Saidemberg 2009] Saidemberg, D.M.; Ferreira, M.A.; Takahashi, T.N.; Gomes, P.C.; Cesar-Tognoli, L.M.; da Silva-Filho, L.C.; Tormena, C.F.; da Silva, G.V.; Palma, M.S. Monoamine oxidase inhibitory activities of indolylalkaloid toxins from the venom of the colonial spider Parawixia bistriata: functional characterization of PwTX-I (2009), Toxicon, 54, 717-724.
[Ravikumar 2010] Ravikumar, K.; Sridhar, B. Two polymorphs of safinamide, a selective and reversible inhibitor of monoamine oxidase B (2010), Acta Crystallogr. Sect. C, 66, o317-o320.
[Shen 2010] Shen, H.W.; Wu, C.; Jiang, X.L.; Yu, A.M. Effects of monoamine oxidase inhibitor and cytochrome P450 2D6 status on 5-methoxy-N,N-dimethyltryptamine metabolism and pharmacokinetics (2010), Biochem. Pharmacol., 80, 122-128.
[Jia 2010] Jia, Z.; Wei, S.; Zhu, Q. Monoamine oxidase inhibitors: benzylidene-prop-2-ynyl-amines analogues (2010), Biol. Pharm. Bull., 33, 725-728.
[Alcaro 2010] Alcaro, S.; Gaspar, A.; Ortuso, F.; Milhazes, N.; Orallo, F.; Uriarte, E.; Yanez, M.; Borges, F. Chromone-2- and -3-carboxylic acids inhibit differently monoamine oxidases A and B (2010), Bioorg. Med. Chem. Lett., 20, 2709-2712.
[Geldenhuys 2010] Geldenhuys, W.J.; Darvesh, A.S.; Funk, M.O.; Van der Schyf, C.J.; Carroll, R.T. Identification of novel monoamine oxidase B inhibitors by structure-based virtual screening (2010), Bioorg. Med. Chem. Lett., 20, 5295-5298.
[Manley-King 2009] Manley-King, C.I.; TerreBlanche, G.; Castagnoli, N.; Bergh, J.J.; Petzer, J.P. Inhibition of monoamine oxidase B by N-methyl-2-phenylmaleimides (2009), Bioorg. Med. Chem., 17, 3104-3110.
[Goekhan-Kelekci 2009] Goekhan-Kelekci, N.; Simsek, O.O.; Ercan, A.; Yelekci, K.; Sahin, Z.S.; I?ik, S.; Ucar, G.; Bilgin, A.A. Synthesis and molecular modeling of some novel hexahydroindazole derivatives as potent monoamine oxidase inhibitors (2009), Bioorg. Med. Chem., 17, 6761-6772.
[Strydom 2010] Strydom, B.; Malan, S.F.; Castagnoli, N.; Bergh, J.J.; Petzer, J.P. Inhibition of monoamine oxidase by 8-benzyloxycaffeine analogues (2010), Bioorg. Med. Chem., 18, 1018-1028.
[Luehr 2010] Luehr, S.; Vilches-Herrera, M.; Fierro, A.; Ramsay, R.R.; Edmondson, D.E.; Reyes-Parada, M.; Cassels, B.K.; Iturriaga-Vasquez, P. 2-Arylthiomorpholine derivatives as potent and selective monoamine oxidase B inhibitors (2010), Bioorg. Med. Chem., 18, 1388-1395.
[Shi 2010] Shi, L.; Yang, Y.; Li, Z.L.; Zhu, Z.W.; Liu, C.H.; Zhu, H.L. Design of novel nicotinamides as potent and selective monoamine oxidase a inhibitors (2010), Bioorg. Med. Chem., 18, 1659-1664.
[Chimenti 2010a] Chimenti, F.; Secci, D.; Bolasco, A.; Chimenti, P.; Granese, A.; Carradori, S.; Maccioni, E.; Cardia, M.C.; Yanez, M.; Orallo, F.; Alcaro, S.; Ortuso, F.; Cirilli, R.; Ferretti, R.; Distinto, S.; Kirchmair, J.; Langer, T. Synthesis, semipreparative HPLC separation, biological evaluation, and 3D-QSAR of hydrazothiazole derivatives as human monoamine oxidase B inhibitors (2010), Bioorg. Med. Chem., 18, 5063-5070.
[Prins 2010] Prins, L.H.; Petzer, J.P.; Malan, S.F. Inhibition of monoamine oxidase by indole and benzofuran derivatives (2010), Eur. J. Med. Chem., 45, 4458-4466.
[Maccioni 2010] Maccioni, E.; Alcaro, S.; Orallo, F.; Cardia, M.C.; Distinto, S.; Costa, G.; Yanez, M.; Sanna, M.L.; Vigo, S.; Meleddu, R.; Secci, D. Synthesis of new 3-aryl-4,5-dihydropyrazole-1-carbothioamide derivatives. An investigation on their ability to inhibit monoamine oxidase (2010), Eur. J. Med. Chem., 45, 4490-4498.
[Hu 2010] Hu, K.; Zhang, L.; Li, X.; Zhao, S. Rapid screening of monoamine oxidase B inhibitors in natural extracts by capillary electrophoresis after enzymatic reaction at capillary inlet (2010), J. Chromatogr. B, 878, 3156-3160.
[Goren 2010] Goren, T.; Adar, L.; Sasson, N.; Weiss, Y.M. Clinical pharmacology tyramine challenge study to determine the selectivity of the monoamine oxidase type B (MAO-B) inhibitor rasagiline (2010), J. Clin. Pharmacol., 50, 1420-1428.
[Chimenti 2009a] Chimenti, F.; Secci, D.; Bolasco, A.; Chimenti, P.; Bizzarri, B.; Granese, A.; Carradori, S.; Yanez, M.; Orallo, F.; Ortuso, F.; Alcaro, S. Synthesis, molecular modeling, and selective inhibitory activity against human monoamine oxidases of 3-carboxamido-7-substituted coumarins (2009), J. Med. Chem., 52, 1935-1942.
[Chimenti 2009b] Chimenti, F.; Fioravanti, R.; Bolasco, A.; Chimenti, P.; Secci, D.; Rossi, F.; Yanez, M.; Orallo, F.; Ortuso, F.; Alcaro, S. Chalcones: a valid scaffold for monoamine oxidases inhibitors (2009), J. Med. Chem., 52, 2818-2824.
[Pisani 2009] Pisani, L.; Muncipinto, G.; Miscioscia, T.F.; Nicolotti, O.; Leonetti, F.; Catto, M.; Caccia, C.; Salvati, P.; Soto-Otero, R.; Mendez-Alvarez, E.; Passeleu, C.; Carotti, A. Discovery of a novel class of potent coumarin monoamine oxidase B inhibitors: development and biopharmacological profiling of 7-[(3-chlorobenzyl)oxy]-4-[(methylamino)methyl]-2H-chromen-2-one methanesulfonate (NW-1772) as a highly potent, selective, revers (2009), J. Med. Chem., 52, 6685-6706.
[Dreiseitel 2009] Dreiseitel, A.; Korte, G.; Schreier, P.; Oehme, A.; Locher, S.; Domani, M.; Hajak, G.; Sand, P.G. Berry anthocyanins and their aglycons inhibit monoamine oxidases A and B (2009), Pharmacol. Res., 59, 306-311.
[Ramsay 2011] Ramsay, R.R.; Olivieri, A.; Holt, A. An improved approach to steady-state analysis of monoamine oxidases (2011), J. Neural Transm., 118, 1003-1019.
[McDonald 2010] McDonald, G.R.; Olivieri, A.; Ramsay, R.R.;, Holt, A. On the formation and nature of the imidazoline I2 binding site on human monoamine oxidase-B (2010), Pharmacol. Res., 62, 475-488.
[Pisani 2013] Pisani, L.; Barletta, M.; Soto-Otero, R.; Nicolotti, O.; Mendez-Alvarez, E.; Catto, M.; Introcaso, A.; Stefanachi, A.; Cellamare, S.; Altomare, C.; Carotti, A. Discovery, biological evaluation, and structure-activity and -selectivity relationships of 6'-substituted (E)-2-(benzofuran-3(2H)-ylidene)-N-methylacetamides, a novel class of potent and selective monoamine oxidase inhibitors (2013), J. Med. Chem., 56, 2651-2664.
[Mathew 2015] Mathew, B.; Mathew, G.E.; Ucar, G.; Baysal, I.; Suresh, J.; Vilapurathu, J.K.; Prakasan, A.; Suresh, J.K.; Thomas, A. Development of fluorinated methoxylated chalcones as selective monoamine oxidase-B inhibitors Synthesis, biochemistry and molecular docking studies (2015), Bioorg. Chem., 62, 22-29 .
[Sun 2013] Sun, Y.; Chen, J.; Chen, X.; Huang, L.; Li, X. Inhibition of cholinesterase and monoamine oxidase-B activity by tacrine-homoisoflavonoid hybrids (2013), Bioorg. Med. Chem., 21, 7406-7417 .
[Koc 2014] Koc, G.?.; Tan, O.U.; Ucar, G.; Yildirim, E.; Erol, K.; Palaska, E. Synthesis and monoamine oxidase inhibitory activities of some 3-(4-fluorophenyl)-5-aryl-n-substituted-4,5-dihydro-(1H)-pyrazole-1-carbothioamide derivatives (2014), Drug Res., 64, 591-598 .
[Tzvetkov 2017] Tzvetkov, N.T.; Stammler, H.G.; Neumann, B.; Hristova, S.; Antonov, L.; Gastreich, M. Crystal structures, binding interactions, and ADME evaluation of brain penetrant N-substituted indazole-5-carboxamides as subnanomolar, selective monoamine oxidase B and dual MAO-A/B inhibitors (2017), Eur. J. Med. Chem., 127, 470-492 .
[Rios-Solis 2015] Rios-Solis, L.; Mothia, B.; Yi, S.; Zhou, Y.; Micheletti, M.; Lye, G. High throughput screening of monoamine oxidase (MAO-N-D5) substrate selectivity and rapid kinetic model generation (2015), J. Mol. Catal. B, 120, 100-110 .
[Sampaio 2016] Sampaio, T.B.; Da Rocha, J.T.; Prigol, M.; Saraiva, R.A.; Nogara, P.F.; Stein, A.L.; da Rocha, J.B.; Zeni, G.; Nogueira, C.W. 4-Organoseleno-isoquinolines selectively and reversibly inhibit the cerebral monoamine oxidase B activity (2016), J. Mol. Neurosci., 59, 135-145 .
[Chaudhuri 2013] Chaudhuri, A.D.; Yelamanchili, S.V.; Fox, H.S. MicroRNA-142 reduces monoamine oxidase A expression and activity in neuronal cells by downregulating SIRT1 (2013), PLoS ONE, 8, e79579 .
[Qazi 2021] Qazi, S.; Naz, A.; Hameed, A.; Osra, F.; Jalil, S.; Iqbal, J.; Shah, S.; Mirza, A. Semicarbazones, thiosemicarbazone, thiazole and oxazole analogues as monoamine oxidase inhibitors Synthesis, characterization, biological evaluation, molecular docking, and kinetic studies (2021), Bioorg. Chem., 115, 116165 .
[Ahmad 2018] Ahmad, S.; Zaib, S.; Jalil, S.; Shafiq, M.; Ahmad, M.; Sultan, S.; Iqbal, M.; Aslam, S.; Iqbal, J. Synthesis, characterization, monoamine oxidase inhibition, molecular docking and dynamic simulations of novel 2,1-benzothiazine-2,2-dioxide derivatives (2018), Bioorg. Chem., 80, 498-510 .
[Qhobosheane 2019] Qhobosheane, M.; Legoabe, L.; Petzer, A.; Petzer, J. The monoamine oxidase inhibition properties of C6-mono- and N3/C6-disubstituted derivatives of 4(3H)-quinazolinone (2019), Bioorg. Chem., 85, 60-65 .
[Herter 2018] Herter, S.; Medina, F.; Wagschal, S.; Benhaaim, C.; Leipold, F.; Turner, N. Mapping the substrate scope of monoamine oxidase (MAO-N) as a synthetic tool for the enantioselective synthesis of chiral amines (2018), Bioorg. Med. Chem., 26, 1338-1346 .
[Li 2017] Li, G.; Yao, P.; Gong, R.; Li, J.; Liu, P.; Lonsdale, R.; Wu, Q.; Lin, J.; Zhu, D.; Reetz, M. Simultaneous engineering of an enzymes entrance tunnel and active site The case of monoamine oxidase MAO-N (2017), Chem. Sci., 8, 4093-4099 .
[Chirkova 2018] Chirkova, Z.; Kabanova, M.; Filimonov, S.; Abramov, I.; Petzer, A.; Engelbrecht, I.; Petzer, J.; Yu Suponitsky, K.; Veselovsky, A. An investigation of the monoamine oxidase inhibition properties of pyrrolo[3,4-f]indole-5,7-dione and indole-5,6-dicarbonitrile derivatives (2018), Drug Dev. Res., 79, 81-93 .
[Herraiz 2018] Herraiz, T.; Flores, A.; Fernandez, L. Analysis of monoamine oxidase (MAO) enzymatic activity by high-performance liquid chromatography-diode array detection combined with an assay of oxidation with a peroxidase and its application to MAO inhibitors from foods and plants (2018), J. Chromatogr. B Analyt. Technol. Biomed. Life Sci., 1073, 136-144 .
[Reis 2018] Reis, J.; Manzella, N.; Cagide, F.; Mialet-Perez, J.; Uriarte, E.; Parini, A.; Borges, F.; Binda, C. Tight-binding inhibition of human monoamine oxidase B by chromone analogs a kinetic, crystallographic, and biological analysis (2018), J. Med. Chem., 61, 4203-4212 .
[Yang 2017] Yang, D.; Wang, R.; Zhu, J.; Cao, Q.; Qin, J.; Zhu, H.; Qian, S. Synthesis, crystal structures, molecular docking, vitro monoamine oxidase-B inhibitory activity of transition metal complexes with 2-{4-[bis (4-fluorophenyl)methyl]piperazin-1-yl} acetic acid (2017), J. Mol. Struct., 1128, 493-498 .
[Ramsay 2018] Ramsay, R.; Albreht, A. Kinetics, mechanism, and inhibition of monoamine oxidase (2018), J. Neural Transm., 125, 1659-1683 .